Possible Homo sapiens genes, matched automatically to the figure's text: MTOR, ATG13, ULK1, ATG12, ATG14, ATG7, ATG10, ATG5, ATG4B, ATG16L1, ATG3

Caption: Macroautophagy pathway and signaling. Macroautophagy is activated following various stimulation under cellular stress conditions. The autophagic pathway typically includes several steps including (1) initiation, (2) phagophore formation, (3) elongation/expansion, (4) autophagosome-lysosome fusion, and (5) degradation. mTOR and AMPK regulates the initiation process with AMPK acting as an activator while mTOR acts as an inhibitor. Under cellular stress, mTOR reduces its inhibition on the ULK1-FIP200-ATG13 complex, whereas AMPK reduces mTORC activity and directs ULK-1 to the site of autophagy. The ULK-1 complex regulates the nucleation and phagophore formation process through the recruitment of VPS34 and the formation of PI3P. PI3P then contributes to the phagophore formation through the signaling of WIPI2B and DFCP to drive the phagophore formation. A double-membrane vesicle (phagophore) begins to form and elongate into an autophagosome through two ubiquitin-like conjugation cascades, the ATG5-ATG12 and the LC3 systems. The LC3 is first processed to LC3-I by ATG4B and then activated by ATG7. LC3-I is later transformed into LC3-II via ATG3 and incorporated into the limiting membrane which harbors the LIRs. The sealed degradation components are then further degraded in an acidic environment containing hydrolytic enzymes through the fusion of the matured autophagosome with lysosome to form an autolysosome.
Paper: Quality Matters? The Involvement of Mitochondrial Quality Control in Cardiovascular Disease. Kai-Lieh Lin, et al. Front Cell Dev Biol. 2021;9:636295. PMC8019794, F3
Pathway figure: Macroautophagy pathway and signaling
